# hsa-miR-622

Organism: Mus musculus
Source: miRTarBase
Content: experimentally tested microRNA to target interactions; genes are those of the organism named

Weak evidence from HITS-CLIP聽, PMID 24038734 (1):
Vmp1
